Complex: Masp2-Mbl2 complex
Species: Rattus norvegicus
Database: CORUM
Functions: complement activation, lectin pathway
Purification: cosedimentation through density gradients
Reference: PMID 11337510

Subunits (2):
- Masp2 (MBL associated serine protease 2): Mannan-binding lectin serine protease 2
- Mbl2 (mannose binding lectin 2): Mannose-binding protein C
